One lipid class (a kind of Ganglioside GA1), from SwissLipids.
SMILES: CCCCCCCCCCCCC\C=C\[C@@H](O)[C@H](CO[C@@H]1O[C@H](CO)[C@@H](O[C@@H]2O[C@H](CO)[C@H](O[C@@H]3O[C@H](CO)[C@H](O)[C@H](O[C@@H]4O[C@H](CO)[C@H](O)[C@H](O)[C@H]4O)[C@H]3NC(C)=O)[C@H](O)[C@H]2O)[C@H](O)[C@H]1O)NC([*])=O

Name of this entry: Ganglioside GA1 (d18:1(4E)).